# Eprosartan mesylate (USAN)
KEGG drug D02082
Also called: Teveten (TN)

## Properties
* Formula: C23H24N2O4S. CH4SO3
* Exact mass: 520.1338
* Mol weight: 520.62

## Efficacy
* Antihypertensive, Angiotensin II receptor antagonist

## Diseases
* Hypertension

## Targets
* AGTR1

## Pathways of the targets
* Neuroactive ligand-receptor interaction (hsa04080)
* Adrenergic signaling in cardiomyocytes (hsa04261)
* Vascular smooth muscle contraction (hsa04270)
* Renin-angiotensin system (hsa04614)

## Class
* Cardiovascular agent
* DG01925  Renin-angiotensin system inhibitor
* DG01495  Angiotensin II receptor antagonist
* DG03231  Antihypertensive
* DG01495  Angiotensin II receptor antagonist

## Classification
* Anatomical Therapeutic Chemical (ATC) classification > C CARDIOVASCULAR SYSTEM > C09 AGENTS ACTING ON THE RENIN-ANGIOTENSIN SYSTEM > C09C ANGIOTENSIN II RECEPTOR BLOCKERS (ARBs), PLAIN > C09CA Angiotensin II receptor blockers (ARBs), plain > C09CA02 Eprosartan
* USP drug classification > Cardiovascular Agents > Angiotensin II Receptor Antagonists > Eprosartan
* Drug groups > Cardiovascular agent > DG01925  Renin-angiotensin system inhibitor > DG01495  Angiotensin II receptor antagonist > DG00349  Eprosartan
* Drug groups > Cardiovascular agent > DG03231  Antihypertensive > DG01495  Angiotensin II receptor antagonist > DG00349  Eprosartan
* Target-based classification of drugs > G Protein-coupled receptors > Rhodopsin family > Angiotensin > AGTR1

## Comment
* ATC code: C09CA02
* Chemical structure group: DG00349

## Cross-references
* CAS: 144143-96-4
* PubChem: 7849144
* ChEBI: 48409
* LigandBox: D02082
